Organism: Erysiphe necator (Grape powdery mildew) (Uncinula necator)

Sub-pathway: zymosterol from lanosterol
Step 1 of 6: Eburicol 14-alpha-demethylase, gene CYP51, UniProt O14442, EC 1.14.14.154
  a 14alpha-methyl steroid + 3 reduced [NADPH--hemoprotein reductase] + 3 O2 => a Delta(14) steroid + formate + 3 oxidized [NADPH--hemoprotein reductase] + 4 H2O + 4 H(+) [RHEA:54028]
  a 14alpha-methyl steroid + reduced [NADPH--hemoprotein reductase] + O2 => a 14alpha-hydroxymethyl steroid + oxidized [NADPH--hemoprotein reductase] + H2O + H(+) [RHEA:68060]
  a 14alpha-hydroxymethyl steroid + reduced [NADPH--hemoprotein reductase] + O2 => a 14alpha-formyl steroid + oxidized [NADPH--hemoprotein reductase] + 2 H2O + H(+) [RHEA:68064]
  a 14alpha-formyl steroid + reduced [NADPH--hemoprotein reductase] + O2 => a Delta(14) steroid + formate + oxidized [NADPH--hemoprotein reductase] + H2O + 2 H(+) [RHEA:68068]
  lanosterol + 3 reduced [NADPH--hemoprotein reductase] + 3 O2 => 4,4-dimethyl-5alpha-cholesta-8,14,24-trien-3beta-ol + formate + 3 oxidized [NADPH--hemoprotein reductase] + 4 H2O + 4 H(+) [RHEA:25286]
  lanosterol + reduced [NADPH--hemoprotein reductase] + O2 => 32-hydroxylanosterol + oxidized [NADPH--hemoprotein reductase] + H2O + H(+) [RHEA:75103]
  32-hydroxylanosterol + reduced [NADPH--hemoprotein reductase] + O2 => 32-oxolanosterol + oxidized [NADPH--hemoprotein reductase] + 2 H2O + H(+) [RHEA:75107]
  32-oxolanosterol + reduced [NADPH--hemoprotein reductase] + O2 => 4,4-dimethyl-5alpha-cholesta-8,14,24-trien-3beta-ol + formate + oxidized [NADPH--hemoprotein reductase] + H2O + 2 H(+) [RHEA:75111]
  eburicol + 3 reduced [NADPH--hemoprotein reductase] + 3 O2 => 14-demethyleburicol + formate + 3 oxidized [NADPH--hemoprotein reductase] + 4 H2O + 4 H(+) [RHEA:75439]
  eburicol + reduced [NADPH--hemoprotein reductase] + O2 => 32-hydroxyeburicol + oxidized [NADPH--hemoprotein reductase] + H2O + H(+) [RHEA:75427]
  32-hydroxyeburicol + reduced [NADPH--hemoprotein reductase] + O2 => 32-oxoeburicol + oxidized [NADPH--hemoprotein reductase] + 2 H2O + H(+) [RHEA:75431]
  32-oxoeburicol + reduced [NADPH--hemoprotein reductase] + O2 => 14-demethyleburicol + formate + oxidized [NADPH--hemoprotein reductase] + H2O + 2 H(+) [RHEA:75435]
  Cofactors: heme
  Location: Membrane
  Function: Sterol 14alpha-demethylase that plays a critical role in the third module of ergosterol biosynthesis pathway, being ergosterol the major sterol component in fungal membranes that participates in a variety of functions (By similarity). The third module or late pathway involves the ergosterol synthesis itself through consecutive reactions that mainly occur in the endoplasmic reticulum (ER) membrane (By similarity). In filamentous fungi, during the initial step of this module, lanosterol (lanosta-8,24-dien-3beta-ol) can be metabolized to eburicol (By similarity). Sterol 14alpha-demethylase catalyzes the three-step oxidative removal of the 14alpha-methyl group (C-32) of both these sterols in the form of formate, and converts eburicol and lanosterol to 14-demethyleburicol (4,4,24-trimethylergosta-8,14,24(28)-trienol) and 4,4-dimethyl-5alpha-cholesta-8,14,24-trien-3beta-ol, respectively, which are further metabolized by other enzymes in the pathway to ergosterol (By similarity). Can also use substrates not intrinsic to fungi, such as 24,25-dihydrolanosterol (DHL), producing 4,4-dimethyl-8,14-cholestadien-3-beta-ol, but at lower rates than the endogenous substrates (By similarity).

Pathway: zymosterol biosynthesis (steroid biosynthesis) in Erysiphe necator (Grape powdery mildew) (Uncinula necator).
